# LSM1-7-PAT1 complex, variant LSM1B-LSM3A-LSM6A-PAT1
Organism: Arabidopsis thaliana
Complex Portal accession: CPX-1347
Assembly: Heterooctamer

A cytoplasmic complex essential for P-body formation and deadenylation-dependent decapping of mRNA thereby regulating mRNA decay and subsequent degradation by the 5-to-3-prime pathway. Loss of LMS1 subunits leads to a range of severe developmental abnormalities.

Properties: Based on data from mammalian and yeast orthologues the LSM1-7 ring forms first and subsequently binds Pat1 and the relevant mRNA. Arabidopsis has 2 loci for LSM1, LSM3 & LSM6 each and 3 for PAT1 resulting in a large range of variants.

Gene Ontology: P-body (GO:0000932); mRNA binding (GO:0003729); deadenylation-dependent decapping of nuclear-transcribed mRNA (GO:0000290); Lsm1-7-Pat1 complex (GO:1990726)

Components:
1. LSM4 (Sm-like protein LSM4, UniProt F4K4E3), 1 copy
2. PAT1 (Protein PAT1 homolog, UniProt Q0WPK4), 1 copy
3. LSM2 (Sm-like protein LSM2, UniProt Q1H595), 1 copy
4. LSM1B (Sm-like protein LSM1B, UniProt Q8LFL8), 1 copy
5. LSM5 (Sm-like protein LSM5, UniProt Q9FKB0), 1 copy
6. LSM3A (Sm-like protein LSM3A, UniProt Q9LMN4), 1 copy
7. LSM6A (Sm-like protein LSM6A, UniProt Q9M1Z3), 1 copy
8. LSM7 (Sm-like protein LSM7, UniProt Q9SI54), 1 copy

Evidence: biological system reconstruction evidence based on inference from background scientific knowledge used in manual assertion (ECO:0005547)
References: PMID 25603932, PMID 23620288, PMID 23221597